EC 2.7.1.205: protein-N(pi)-phosphohistidine--D-cellobiose phosphotransferase

Other names: D-cellobiose PTS permease
Class: Transferases (EC 2.-.-.-) > Transferring phosphorus-containing groups (EC 2.7.-.-) > Phosphotransferases with an alcohol group as acceptor (EC 2.7.1.-)
Reaction catalysed:
- D-cellobiose(out) + N(pros)-phospho-L-histidyl-[protein] = 6-phospho-beta-D-glucosyl-(1->4)-D-glucose(in) + L-histidyl-[protein]
Rhea reactions: D-cellobiose(out) + N(pros)-phospho-L-histidyl-[protein] = 6-phospho-beta-D-glucosyl-(1->4)-D-glucose(in) + L-histidyl-[protein] (RHEA:49292)
Comments:
- This enzyme is a component (known as enzyme II) of a phosphoenolpyruvate (PEP)-dependent, sugar transporting phosphotransferase system (PTS).
- The system, which is found only in prokaryotes, simultaneously transports its substrate from the periplasm or extracellular space into the cytoplasm and phosphorylates it.
- The phosphate donor, which is shared among the different systems, is a phospho-carrier protein of low molecular mass that has been phosphorylated by EC 2.7.3.9.
- Enzyme II, on the other hand, is specific for a particular substrate, although in some cases alternative substrates can be transported with lower efficiency.
- The reaction involves a successive transfer of the phosphate group to several amino acids within the enzyme before the final transfer to the substrate.
- Formerly EC 2.7.1.69.

Swiss-Prot proteins (4 in 4 organisms):
- Aeromonas hydrophila: celA (P55901)
- Bacillus subtilis (strain 168): gmuB (O05505)
- Geobacillus stearothermophilus (Bacillus stearothermophilus): celA (Q45399)
- Lactococcus lactis subsp. lactis (strain IL1403) (Streptococcus lactis): ptcB (Q9CIF0)
